Alkaloids and Colon Cancer: Molecular Mechanisms and Therapeutic Implications for Cell Cycle Arrest
Alkaloids and Colon Cancer: Molecular Mechanisms and Therapeutic Implications for Cell Cycle Arrest. Haroon Khan, et al. Molecules. 2022 Feb;27(3):920. PMC8838632, F2

Schematic representation of mechanistic pathways involved in the anticancer effect of alkaloids. Isoquinoline alkaloids exhibit anticancer effect via activating caspase pathway leading to apopstosis. P53 activates different pathways, such as activating ROS, Caspase and inhibiting PI3k. Isoquinoline alkaloids also inhibit Cyclin D CDK 4/6 and causes cell cycle arrest. mTOR pathway is also activated, which leads to autophagy.

Possible Homo sapiens genes, matched automatically to the figure's text: MTOR, ULK1, BAX, BCL2, APAF1, CDK1, CDK2, CDK6, CDK4
